Reaction: NADH + H+ + O2 + 3-(2-Hydroxyphenyl)propanoate <-> NAD+ + H2O + 3-(2,3-Dihydroxyphenyl)propanoate (SABIO-RK)